Organism: Homo sapiens
Source: HGNC, functional category of intercellular communication

Members (8):
- FSTL1, SMOC1, SMOC2, SPARC, SPARCL1, SPOCK1, SPOCK2, SPOCK3

Category: sparc ecm regulator